MNXR194239: reaction in the MetaNetX namespace

Reaction: L-alanine (MNXM1105732) + benzaldehyde (MNXM371) = pyruvate (MNXM23) + benzylamine (MNXM3542)
Mass and charge balanced.
Compounds:
- L-alanine (MNXM1105732; chebi:57972), C3H7NO2, charge 0, SMILES C[C@H]([NH3+])C(=O)[O-]
- benzaldehyde (MNXM371; chebi:17169), C7H6O, charge 0, SMILES O=CC1=CC=CC=C1
- pyruvate (MNXM23; chebi:15361), C3H3O3, charge -1, SMILES CC(=O)C(=O)[O-]
- benzylamine (MNXM3542; chebi:225238), C7H10N, charge 1, SMILES [NH3+]CC1=CC=CC=C1

The same reaction in each source database:
- Rhea 64272: benzylamine + pyruvate = benzaldehyde + L-alanine
